Pathway figure: p27Kip1 nuclear localization and cyclin-dependent kinase inhibitory activity are regulated by glycogen synthase kinase-3 in human colon cancer cells
Paper: p27Kip1 nuclear localization and cyclin-dependent kinase inhibitory activity are regulated by glycogen synthase kinase-3 in human colon cancer cells. Qingding Wang, et al. Cell Death Differ. ;15(5):908-919. PMC2432084, F9
Text mining of the figure suggests these Homo sapiens genes: GSK3B, SKP2, CDK2

Caption: Treatment with NaBT increases nuclear GSK-3β expression and activity resulting in decreased Skp2 expression, leading to increased p27Kip1 expression, inhibition of CDK2 and G1 cell cycle arrest.
